# aldehyde dehydrogenase (Aldehyde dehydrogenase [NAD(P)+] 2, ALD3, UniProt P54114)

Organism: Saccharomyces cerevisiae S288C
EC: 1.2.1.3

## Function
Cytoplasmic aldehyde dehydrogenase involved in ethanol oxidation. Involved in pantothenic acid production through the conversion of 3-aminopropanal to beta-alanine, an intermediate in pantothenic acid (vitamin B5) and coenzyme A (CoA) biosynthesis.

## Reactions catalysed
3-Aminopropanal + Water + NADP => β-Alanine + Hydrogen Ion + NADPH
NADH + Hydrogen Ion + Glyceric acid => Glyceraldehyde + NAD + Water